Class: G protein-coupled receptor

Members:
1. TAAR2: TAAR2 (trace amine associated receptor 2)
2. TAAR3: TAAR3P (trace amine associated receptor 3, pseudogene)
3. TAAR4P: TAAR4P (trace amine associated receptor 4, pseudogene)
4. TAAR5: TAAR5 (trace amine associated receptor 5)
5. TAAR6: TAAR6 (trace amine associated receptor 6)
6. TAAR8: TAAR8 (trace amine associated receptor 8)
7. TAAR9: TAAR9 (trace amine associated receptor 9)

Target family: TAAR2, TAAR3, TAAR4p, TAAR5, TAAR6, TAAR8, TAAR9